Text mining of the figure suggests these Homo sapiens genes: RPA2, RPA3, KRAS, ATM, RPA1, NRAS, HRAS

Caption: Figure 3. Roles of DNA repair intermediates in cell signaling. Processing of double-strand breaks by the MRN complex generates short oligonucleotides that remain associated with MRN and stimulate ATM kinase activity (left panel). Repair of 8-oxoguanine (8-oxoG) lesions by OGG1 during base excision repair leads to the formation of a stable OGG1–8-oxo-G complex that binds Ras and stimulates nucleotide exchange (middle panel). Nucleotide excision repair of thymine dimers releases oligonucleotides from the duplex that are initially in complex with TFIIH. This complex may activate an intracellular signaling pathway. After release from TFIIH, these oligonucleotides may bind RPA or other factors that may impact the cellular response to UV (right panel).
Paper: DNA excision repair. Michael G. Kemp, et al. Cell Cycle. 2012 Aug 15;11(16):2997-3002. PMC3442910, F3
Pathway figure: DNA excision repair
